# Dopamine receptors
Organism: Homo sapiens
Source: HGNC, mainclass

Members (5):
- DRD1, DRD2, DRD3, DRD4, DRD5